Glycolysis in Legionella pneumophila (strain Corby)

Class: Carbohydrate degradation

Sub-pathway: D-glyceraldehyde 3-phosphate from glycerone phosphate
Step 1 of 1: Triosephosphate isomerase, gene tpiA (LPC_3078), UniProt A5IHW5, EC 5.3.1.1
  D-glyceraldehyde 3-phosphate = dihydroxyacetone phosphate [RHEA:18585]
  Location: Cytoplasm
  Function: Involved in the gluconeogenesis. Catalyzes stereospecifically the conversion of dihydroxyacetone phosphate (DHAP) to D-glyceraldehyde-3-phosphate (G3P).
  Evidence for the pathway: by sequence model

Sub-pathway: pyruvate from D-glyceraldehyde 3-phosphate
Step 2 of 5: Phosphoglycerate kinase, gene pgk (LPC_0158), UniProt A5I9V7, EC 2.7.2.3
  (2R)-3-phosphoglycerate + ATP = (2R)-3-phospho-glyceroyl phosphate + ADP [RHEA:14801]
  Location: Cytoplasm
  Evidence for the pathway: by sequence model
Step 3 of 5: 2,3-bisphosphoglycerate-independent phosphoglycerate mutase, gene gpmI (LPC_2845), UniProt A5IH96, EC 5.4.2.12
  (2R)-2-phosphoglycerate = (2R)-3-phosphoglycerate [RHEA:15901]
  Cofactors: Mn(2+)
  Function: Catalyzes the interconversion of 2-phosphoglycerate and 3-phosphoglycerate.
  Evidence for the pathway: by sequence model
Step 4 of 5: Enolase, gene eno (LPC_1523), UniProt A5IDM2, EC 4.2.1.11
  (2R)-2-phosphoglycerate = phosphoenolpyruvate + H2O [RHEA:10164]
  Cofactors: Mg(2+)
  Location: Cytoplasm. Secreted. Cell surface
  Evidence for the pathway: by sequence model
